Tetradecanoylphorbol Acetate (part 1 of 9)
Mus musculus, Comparative Toxicogenomics Database, MeSH D013755

Tetradecanoylphorbol Acetate results in increased expression of mRNA:
- Chek1, Dmp1, Fosl1, Hells, Il1rl1, Mcm3, Nup54, Phex, Pik3r5, Prl2c3, Rad21, Rad51ap1, Rif1, Slc2a1, Stmn1, Tfrc (PMID 19000923)
- Adam8, Anxa1, Ccl20, Cdkn1a, Cldn4, Ier3, Igfbp3, Serpinb2, Zfp36 (PMID 19945525)
- Ccnb1, Cdk1, Cdk4, Ivl, Odc1, Pcna, Ppard, Sprr1a, Tgm1 (PMID 10866668)
- Cd36, Il6, Msr1 (PMID 16484594)
- Cxcl1, S100a8, S100a9 (PMID 20172950)
- Dkk2, Gdf11, Sprr2h (PMID 32135139)
- Egr1, Junb, Prl2c4 (PMID 15920718)
- Hras, Myc, Prkca (PMID 17106253)
- Crlf2, Tslp (PMID 29462589)
- Fos, Tgfb1 (PMID 10381133)
- Gclc, Slc7a11 (PMID 17200146)
- Gja1, Gjb2 (PMID 7586191)
- Il10, Saa3 (PMID 20423157)
- Il17a, Il22 (PMID 26513295)
- Nos2, Tnf (PMID 12086399)
- Ahrr (PMID 11423533)
- Ccl2 (PMID 19063610)
- Ccn1 (PMID 15117851)
- Cxcl2 (PMID 20852150)
- Fscn1 (PMID 22102721)
- Hmox1 (PMID 7538129)
- Il1a (PMID 7665919)
- Il1b (PMID 16557482)
- Il2 (PMID 11809870)
- Jun (PMID 18755854)
- Jund (PMID 1932749)
- Mrc1 (PMID 26497364)
- Prl2c2 (PMID 14514435)
- Ptgs2 (PMID 12201673)
- Sp1 (PMID 27351882)
- Star (PMID 18787026)
- Tnfsf11 (PMID 17306214)
- Vegfa (PMID 10788502)

Tetradecanoylphorbol Acetate results in increased expression of protein:
- Ccl2, Ccl4, Chuk, Cxcl2, Icam1, Ifng, Ikbkg, Nfkbia, Nos1, Nos3 (PMID 31351099)
- Anxa2, Ca3, Eef1a1, Prdx2, S100a6, S100a9, Stfa3 (PMID 20045496)
- Cyp11a1, Fos, Fosl1, Jun, Star (PMID 18755854)
- Bcl2, Raf1 (PMID 19161993)
- Cdh2, Vim (PMID 28108223)
- Cyp1a1, Nqo1 (PMID 24481452)
- Foxp3, Il2ra (PMID 27865421)
- Il1a, Tnf (PMID 11851881)
- Il1b, Il6 (PMID 20709134)
- Itgam, Pecam1 (PMID 29458014)
- Mki67, Rela (PMID 22981962)
- Mmp9, Plau (PMID 9848099)
- Nos2, Ptgs1 (PMID 12086399)
- Psmc2, Psmc6 (PMID 16343552)
- Smad2, Tgfb1 (PMID 20172950)
- C5ar1 (PMID 18559098)
- Csf2 (PMID 11752025)
- Cyp3a11 (PMID 19282384)
- Erdr1x (PMID 15183840)
- Gja1 (PMID 35413382)
- Gjb2 (PMID 7586191)
- Hif1a (PMID 12479793)
- Il2 (PMID 9925799)
- Jund (PMID 11507057)
- Mrc1 (PMID 26497364)
- Nr4a1 (PMID 18787026)
- Odc1 (PMID 22986104)
- Ptgs2 (PMID 10718345)
- S100a8 (PMID 22359662)
- Sod2 (PMID 9756418)
- Sprr1a (PMID 8617999)
- Tslp (PMID 35717073)

Tetradecanoylphorbol Acetate results in increased activity of protein:
- Fos, Nos2, Ptgs2 (PMID 18551458)
- Aco1, Ireb2 (PMID 10889193)
- Chuk, Ikbkb (PMID 16474181)
- Cybb (PMID 29183754)
- Gsr (PMID 22760862)
- Jun (PMID 1730747)
- Map2k1 (PMID 17693661)
- Mapk1 (PMID 11551972)
- Mpo (PMID 16716910)
- Odc1 (PMID 11243714)
- Ppara (PMID 16042408)
- Prkca (PMID 20172950)
- Prkcb (PMID 1724372)
- Prkcd (PMID 10567579)
- Prkce (PMID 11507057)
- Raf1 (PMID 14623285)
- Rela (PMID 20026373)
- Tgfb1 (PMID 20852150)
- Xdh (PMID 22036979)

Tetradecanoylphorbol Acetate results in increased phosphorylation of protein:
- Akt1, Jun, Mapk8 (PMID 20172950)
- Egfr, Igf1r, Src (PMID 26513295)
- Mapk1, Mapk3, Pla2g4a (PMID 10874129)
- Mapk9, Rps6ka1 (PMID 17693661)
- Creb1 (PMID 19282384)
- Gata4 (PMID 11583584)
- Gja1 (PMID 7586169)
- Prkd1 (PMID 21047949)
- Rela (PMID 16474181)
- Rps6 (PMID 18245498)
- Stat3 (PMID 22986104)

Tetradecanoylphorbol Acetate results in decreased expression of protein:
- Bax, Gsr (PMID 19161993)
- Cat, G6pdx (PMID 23399806)
- Ahr (PMID 1313028)
- Cyp1a1 (PMID 18078826)
- Gja1 (PMID 30668803)
- Gjb5 (PMID 7586191)
- Nr0b1 (PMID 18787026)
- Nr3c1 (PMID 21533367)
- Pdcd4 (PMID 26513295)
- Sod1 (PMID 20045496)
- Tgm2 (PMID 22986104)

Tetradecanoylphorbol Acetate results in decreased expression of mRNA:
- Cdk1, Cyp27b1, Dock8 (PMID 32135139)
- Cxcl10, Cxcl16, Cxcl9 (PMID 22359662)
- Cyp1a1 (PMID 18078826)
- Cyp1b1 (PMID 10037446)
- Gjb5 (PMID 7586191)
- Nphs1 (PMID 16820792)
- Nr0b1 (PMID 18787026)
- Nr3c1 (PMID 21533367)
- Tgm2 (PMID 22986104)

Tetradecanoylphorbol Acetate results in increased expression of:
- Jun, Mpo, Myc, Ptgs1, Ptgs2, Tnf (PMID 10381133)
- Egfr, Src, Stat3 (PMID 26100520)

Tetradecanoylphorbol Acetate results in increased secretion of protein:
- Hbegf, Tgfa (PMID 28703301)
- Il6, Tnf (PMID 16227999)
- Sftpb, Sftpc (PMID 14565945)
- Il2 (PMID 11809870)
- Tslp (PMID 29462589)
- Vegfa (PMID 9743532)

Tetradecanoylphorbol Acetate affects the localization of protein:
- Nfkbia, Rela (PMID 18551458)
- Ahr (PMID 24481452)
- Gsta4 (PMID 12646569)
- Jun (PMID 22542552)
- Prkca (PMID 16343552)
- Prkce (PMID 12003851)
- Prkd1 (PMID 19124542)

Tetradecanoylphorbol Acetate results in increased methylation of gene:
- Nsg2, Smad3, Tasp1, Uri1 (PMID 32135139)

Tetradecanoylphorbol Acetate results in increased localization of protein:
- Prkca, Prkcd (PMID 10656618)
- Rela (PMID 20026373)
- Trpv1 (PMID 16319926)

Tetradecanoylphorbol Acetate results in decreased activity of protein:
- Cat, Gsr (PMID 11243714)
- Kcne1 (PMID 1655403)

Tetradecanoylphorbol Acetate results in decreased methylation of gene:
- Dusp22, Madd, Rassf2 (PMID 32135139)

Tetradecanoylphorbol Acetate affects the expression of:
- Gsta4, Coxfa4l3, Serpinb2 (PMID 16044405)

Tetradecanoylphorbol Acetate results in decreased localization of protein:
- Gja1 (PMID 30668803)

Tetradecanoylphorbol Acetate results in increased expression of protein modified form:
- Gja1 (PMID 35413382)

Tetradecanoylphorbol Acetate results in increased degradation of protein:
- Nfkbia (PMID 16343552)

Tetradecanoylphorbol Acetate results in decreased cleavage of protein:
- Procr (PMID 24632454)

Tetradecanoylphorbol Acetate results in decreased phosphorylation of protein:
- Stk11 (PMID 26513295)

Interactions in context:
- [Methylnitronitrosoguanidine co-treated with Tetradecanoylphorbol Acetate] results in increased expression of ABL1 mRNA (PMID 19840844)
- Tetradecanoylphorbol Acetate inhibits the reaction [TRH protein results in increased activity of ACO1 protein] (PMID 10889193)
- ADAM17 protein affects the reaction [Tetradecanoylphorbol Acetate results in increased secretion of HBEGF protein] (PMID 28703301)
- ADAM17 protein affects the reaction [Tetradecanoylphorbol Acetate results in increased secretion of TGFA protein] (PMID 28703301)
- ADAM17 results in increased susceptibility to Tetradecanoylphorbol Acetate (PMID 12147693)
- [Methylcholanthrene co-treated with Tetradecanoylphorbol Acetate] results in increased expression of ADORA2A mRNA (PMID 23519560)
- [Methylcholanthrene co-treated with Tetradecanoylphorbol Acetate] results in increased expression of ADORA3 mRNA (PMID 23519560)
- [Methylcholanthrene co-treated with Tetradecanoylphorbol Acetate] results in increased expression of ADRA2A mRNA (PMID 23519560)
- [sodium arsenite co-treated with Tetradecanoylphorbol Acetate] results in increased expression of AFP mRNA (PMID 16368122)
- [sodium arsenite co-treated with Tetradecanoylphorbol Acetate] results in increased expression of AFP protein (PMID 16368122)
- [Methylnitronitrosoguanidine co-treated with Tetradecanoylphorbol Acetate] results in increased expression of AGT mRNA (PMID 19840844)
- AHR protein affects the reaction [SGA 360 inhibits the reaction [Tetradecanoylphorbol Acetate results in increased expression of IL10 mRNA]] (PMID 20423157)
- AHR protein affects the reaction [SGA 360 inhibits the reaction [Tetradecanoylphorbol Acetate results in increased expression of IL1B mRNA]] (PMID 20423157)
- AHR protein affects the reaction [SGA 360 inhibits the reaction [Tetradecanoylphorbol Acetate results in increased expression of IL6 mRNA]] (PMID 20423157)
- AHR protein affects the reaction [SGA 360 inhibits the reaction [Tetradecanoylphorbol Acetate results in increased expression of PTGS2 mRNA]] (PMID 20423157)
- AHR protein affects the reaction [SGA 360 inhibits the reaction [Tetradecanoylphorbol Acetate results in increased expression of SAA3 mRNA]] (PMID 20423157)
- AHR protein affects the susceptibility to Tetradecanoylphorbol Acetate (PMID 20423157)
- AHR protein inhibits the reaction [[Colforsin co-treated with Tetradecanoylphorbol Acetate] results in increased expression of PER1 mRNA] (PMID 23291558)
- [Tetradecanoylphorbol Acetate co-treated with Ionomycin] results in increased expression of AHR mRNA (PMID 9415701)
- [Tetradecanoylphorbol Acetate co-treated with Ionomycin] results in increased expression of and affects the localization of AHR protein (PMID 9415701)
- Tetradecanoylphorbol Acetate inhibits the reaction [Tetrachlorodibenzodioxin results in increased expression of AHR protein] (PMID 8390902)
- [Tetradecanoylphorbol Acetate co-treated with Methylcholanthrene] results in increased expression of AHRR mRNA (PMID 11423533)
- [Tetradecanoylphorbol Acetate co-treated with Benzo(a)pyrene co-treated with Particulate Matter] results in increased expression of AKR1C21 mRNA (PMID 18353537)
- EGFR gene mutant form inhibits the reaction [[Tetradecanoylphorbol Acetate co-treated with Capsaicin] results in increased phosphorylation of AKT1 protein] (PMID 20660715)
- [Tetradecanoylphorbol Acetate co-treated with Cadmium Chloride] results in increased phosphorylation of AKT1 protein (PMID 27432484)
- [Tetradecanoylphorbol Acetate co-treated with Capsaicin] results in increased phosphorylation of AKT1 protein (PMID 20660715)
- [Methylnitronitrosoguanidine co-treated with Tetradecanoylphorbol Acetate] results in decreased expression of ALDH1A1 mRNA (PMID 19840844)
- [ferric chloride co-treated with Tetradecanoylphorbol Acetate] affects the localization of APEX1 protein (PMID 12023366)
- [Methylnitronitrosoguanidine co-treated with Tetradecanoylphorbol Acetate] results in decreased expression of APP mRNA (PMID 19840844)
- EGFR gene mutant form inhibits the reaction [[Tetradecanoylphorbol Acetate co-treated with Capsaicin] results in increased expression of AREG mRNA] (PMID 20660715)
- [Tetradecanoylphorbol Acetate co-treated with Capsaicin] results in increased expression of AREG mRNA (PMID 20660715)
- [Tetradecanoylphorbol Acetate co-treated with [Cadmium Chloride results in increased abundance of Cadmium]] affects the expression of ARHGAP20 mRNA (PMID 31904401)
- ARNT protein affects the reaction [Tetradecanoylphorbol Acetate results in increased expression of CYP1A1 protein] (PMID 24481452)
- ARNT protein affects the reaction [Tetradecanoylphorbol Acetate results in increased expression of NQO1 protein] (PMID 24481452)
- [Methylcholanthrene co-treated with Tetradecanoylphorbol Acetate] results in increased expression of ART3 mRNA (PMID 23519560)
- [Tetradecanoylphorbol Acetate co-treated with [Cadmium Chloride results in increased abundance of Cadmium]] affects the expression of ARXES2 mRNA (PMID 31904401)
- [Methylcholanthrene co-treated with Tetradecanoylphorbol Acetate] results in decreased expression of ATP6V1C2 mRNA (PMID 23519560)
- [9,10-Dimethyl-1,2-benzanthracene co-treated with Tetradecanoylphorbol Acetate] results in decreased expression of BAX protein (PMID 32662567)
- beta-elemene inhibits the reaction [[9,10-Dimethyl-1,2-benzanthracene co-treated with Tetradecanoylphorbol Acetate] results in decreased expression of BAX protein] (PMID 32662567)
- geraniol inhibits the reaction [[Tetradecanoylphorbol Acetate co-treated with 9,10-Dimethyl-1,2-benzanthracene] results in decreased expression of BAX protein] (PMID 22760862)
- perillyl alcohol inhibits the reaction [Tetradecanoylphorbol Acetate results in decreased expression of BAX protein] (PMID 19161993)
- [Tetradecanoylphorbol Acetate co-treated with 9,10-Dimethyl-1,2-benzanthracene] results in decreased expression of BAX protein (PMID 22760862)
- [9,10-Dimethyl-1,2-benzanthracene co-treated with Tetradecanoylphorbol Acetate] results in increased expression of BCL2 protein (PMID 32662567)
- beta-elemene inhibits the reaction [[9,10-Dimethyl-1,2-benzanthracene co-treated with Tetradecanoylphorbol Acetate] results in increased expression of BCL2 protein] (PMID 32662567)
- geraniol inhibits the reaction [[Tetradecanoylphorbol Acetate co-treated with 9,10-Dimethyl-1,2-benzanthracene] results in increased expression of BCL2 protein] (PMID 22760862)
- perillyl alcohol inhibits the reaction [Tetradecanoylphorbol Acetate results in increased expression of BCL2 protein] (PMID 19161993)
- [Tetradecanoylphorbol Acetate co-treated with 9,10-Dimethyl-1,2-benzanthracene] results in increased expression of BCL2 protein (PMID 22760862)
- Tetradecanoylphorbol Acetate promotes the reaction [Quercetin results in decreased expression of BCL2 protein] (PMID 15538571)
- [Methylnitronitrosoguanidine co-treated with Tetradecanoylphorbol Acetate] results in decreased expression of BGN mRNA (PMID 19840844)
- [sodium arsenite co-treated with Tetradecanoylphorbol Acetate] results in decreased expression of BHMT mRNA (PMID 16368122)
- [sodium arsenite co-treated with Tetradecanoylphorbol Acetate] results in decreased expression of BRCA1 mRNA (PMID 16368122)
- [Methylcholanthrene co-treated with Tetradecanoylphorbol Acetate] results in increased expression of BST1 mRNA (PMID 23519560)
- [Methylcholanthrene co-treated with Tetradecanoylphorbol Acetate] results in decreased expression of C4A mRNA (PMID 23519560)
- [Methylcholanthrene co-treated with Tetradecanoylphorbol Acetate] results in decreased expression of C4B mRNA (PMID 23519560)
- [Methylcholanthrene co-treated with Tetradecanoylphorbol Acetate] results in decreased expression of CACNA1G mRNA (PMID 23519560)
- [Methylnitronitrosoguanidine co-treated with Tetradecanoylphorbol Acetate] results in increased expression of CALM1 mRNA (PMID 19840844)
- [Methylcholanthrene co-treated with Tetradecanoylphorbol Acetate] results in increased expression of CAMK2B mRNA (PMID 23519560)
- [Tetradecanoylphorbol Acetate co-treated with [Cadmium Chloride results in increased abundance of Cadmium]] affects the expression of CAPN6 mRNA (PMID 31904401)
- [9,10-Dimethyl-1,2-benzanthracene co-treated with Tetradecanoylphorbol Acetate] results in decreased expression of CASP3 protein (PMID 32662567)
- beta-elemene inhibits the reaction [[9,10-Dimethyl-1,2-benzanthracene co-treated with Tetradecanoylphorbol Acetate] results in decreased expression of CASP3 protein] (PMID 32662567)
- Tetradecanoylphorbol Acetate promotes the reaction [Quercetin results in increased activity of CASP3 protein] (PMID 15538571)
- [9,10-Dimethyl-1,2-benzanthracene co-treated with Tetradecanoylphorbol Acetate] results in decreased expression of CASP9 protein (PMID 32662567)
- beta-elemene inhibits the reaction [[9,10-Dimethyl-1,2-benzanthracene co-treated with Tetradecanoylphorbol Acetate] results in decreased expression of CASP9 protein] (PMID 32662567)
- [[9,10-Dimethyl-1,2-benzanthracene co-treated with Tetradecanoylphorbol Acetate] co-treated with argemone oil] results in decreased activity of CAT protein (PMID 20691676)
- [9,10-Dimethyl-1,2-benzanthracene co-treated with [Tetradecanoylphorbol Acetate co-treated with argemone oil]] results in decreased activity of CAT protein (PMID 20691676)
- [[9,10-Dimethyl-1,2-benzanthracene co-treated with Tetradecanoylphorbol Acetate] co-treated with sanguinarine] results in decreased activity of CAT protein (PMID 20691676)
- [9,10-Dimethyl-1,2-benzanthracene co-treated with [Tetradecanoylphorbol Acetate co-treated with sanguinarine]] results in decreased activity of CAT protein (PMID 20691676)
- [9,10-Dimethyl-1,2-benzanthracene co-treated with Tetradecanoylphorbol Acetate] results in decreased activity of CAT protein (PMID 20691676, 32662567)
- beta-elemene inhibits the reaction [[9,10-Dimethyl-1,2-benzanthracene co-treated with Tetradecanoylphorbol Acetate] results in decreased activity of CAT protein] (PMID 32662567)
- caffeic acid inhibits the reaction [Tetradecanoylphorbol Acetate inhibits the reaction [CAT protein results in increased metabolism of Hydrogen Peroxide]] (PMID 22036979)
- caffeic acid inhibits the reaction [Tetradecanoylphorbol Acetate results in decreased activity of CAT protein] (PMID 22036979)
- CAT inhibits the reaction [Tetradecanoylphorbol Acetate results in increased abundance of Reactive Oxygen Species] (PMID 19095747)
- Croton Oil inhibits the reaction [Tetradecanoylphorbol Acetate results in decreased activity of CAT protein] (PMID 11243714)
- [decursin co-treated with Tetradecanoylphorbol Acetate] results in increased expression of CAT protein (PMID 31351099)
- [Genistein co-treated with daidzein] inhibits the reaction [Tetradecanoylphorbol Acetate results in decreased activity of CAT protein] (PMID 22981962)
- geraniol inhibits the reaction [Tetradecanoylphorbol Acetate results in decreased activity of CAT protein] (PMID 22760862)
- geraniol inhibits the reaction [Tetradecanoylphorbol Acetate results in decreased expression of CAT protein] (PMID 23399806)
- Iron-Dextran Complex promotes the reaction [Tetradecanoylphorbol Acetate results in decreased activity of CAT protein] (PMID 12065085)
- Iron, Dietary deficiency inhibits the reaction [Tetradecanoylphorbol Acetate results in decreased activity of CAT protein] (PMID 14997284)
- Iron promotes the reaction [Tetradecanoylphorbol Acetate results in decreased activity of CAT protein] (PMID 12065085, 12504893)
- perillyl alcohol inhibits the reaction [Tetradecanoylphorbol Acetate results in decreased activity of CAT protein] (PMID 19161993)
- Tetradecanoylphorbol Acetate inhibits the reaction [CAT protein results in increased metabolism of Hydrogen Peroxide] (PMID 22036979)
- Tetradecanoylphorbol Acetate inhibits the reaction [Patulin results in decreased activity of CAT protein] (PMID 21964610)
- 3-(4-methylphenylsulfonyl)-2-propenenitrile inhibits the reaction [Tetradecanoylphorbol Acetate results in increased expression of CCL2 mRNA] (PMID 19945525)
- benzyloxycarbonylleucyl-leucyl-leucine aldehyde inhibits the reaction [Tetradecanoylphorbol Acetate results in increased expression of CCL2 mRNA] (PMID 19945525)
- decursin inhibits the reaction [Tetradecanoylphorbol Acetate results in increased expression of CCL2 protein] (PMID 31351099)
- [Tetradecanoylphorbol Acetate co-treated with [Cadmium Chloride results in increased abundance of Cadmium]] affects the expression of CCL2 mRNA (PMID 31904401)
- decursin inhibits the reaction [Tetradecanoylphorbol Acetate results in increased expression of CCL4 protein] (PMID 31351099)
- [Tetradecanoylphorbol Acetate co-treated with [Cadmium Chloride results in increased abundance of Cadmium]] affects the expression of CCL5 mRNA (PMID 31904401)
- [Methylcholanthrene co-treated with Tetradecanoylphorbol Acetate] results in decreased expression of CCL8 mRNA (PMID 23519560)
- [Methylcholanthrene co-treated with Tetradecanoylphorbol Acetate] results in decreased expression of CCL9 mRNA (PMID 23519560)
- 2-(2-amino-3-methoxyphenyl)-4H-1-benzopyran-4-one inhibits the reaction [Tetradecanoylphorbol Acetate results in increased expression of CCN1 mRNA] (PMID 15117851)
- [Tetradecanoylphorbol Acetate co-treated with [Cadmium Chloride results in increased abundance of Cadmium]] affects the expression of CCN2 mRNA (PMID 31904401)
- PPARD protein affects the reaction [Tetradecanoylphorbol Acetate results in increased expression of CCNB1 mRNA] (PMID 10866668)
- [9,10-Dimethyl-1,2-benzanthracene co-treated with Tetradecanoylphorbol Acetate] results in increased expression of CCND1 mRNA (PMID 32662567)
- beta-elemene inhibits the reaction [[9,10-Dimethyl-1,2-benzanthracene co-treated with Tetradecanoylphorbol Acetate] results in increased expression of CCND1 mRNA] (PMID 32662567)
- [sodium arsenite co-treated with Tetradecanoylphorbol Acetate] results in increased expression of CCND1 mRNA (PMID 16368122)
- Tetradecanoylphorbol Acetate inhibits the reaction [taiwanin C results in decreased expression of CCND1 protein] (PMID 26537528)
- [Tetradecanoylphorbol Acetate co-treated with [Cadmium Chloride results in increased abundance of Cadmium]] affects the expression of CD302 mRNA (PMID 31904401)
- tamibarotene inhibits the reaction [Tetradecanoylphorbol Acetate results in increased expression of CD36 mRNA] (PMID 16484594)
- Tetradecanoylphorbol Acetate inhibits the reaction [aluminum fluoride results in increased phosphorylation of CD3E protein] (PMID 2824607)
- Tetradecanoylphorbol Acetate inhibits the reaction [aluminum fluoride results in increased phosphorylation of CD3G protein] (PMID 2824607)
- [Tetradecanoylphorbol Acetate co-treated with Ionomycin] results in increased expression of CD40LG mRNA (PMID 22851303)
- [Tetradecanoylphorbol Acetate co-treated with Ionomycin] results in increased expression of CD40LG protein (PMID 22851303)
- Chlorpromazine inhibits the reaction [Tetradecanoylphorbol Acetate results in increased expression of CD44 protein] (PMID 9929743)
- Cycloheximide inhibits the reaction [Tetradecanoylphorbol Acetate results in increased expression of and results in increased activity of CD44 protein] (PMID 9929743)
- Tetradecanoylphorbol Acetate promotes the reaction [CD44 protein binds to Hyaluronic Acid] (PMID 9929743)
- Tetradecanoylphorbol Acetate results in increased expression of and results in increased activity of CD44 protein (PMID 9929743)
- Trifluoperazine inhibits the reaction [Tetradecanoylphorbol Acetate results in increased expression of CD44 protein] (PMID 9929743)
- Verapamil inhibits the reaction [Tetradecanoylphorbol Acetate promotes the reaction [CD44 protein binds to Hyaluronic Acid]] (PMID 9929743)
- Verapamil inhibits the reaction [Tetradecanoylphorbol Acetate results in increased expression of and results in increased activity of CD44 protein] (PMID 9929743)
- W 7 inhibits the reaction [Tetradecanoylphorbol Acetate results in increased expression of CD44 protein] (PMID 9929743)
- 2-tert-butylhydroquinone inhibits the reaction [[Tetradecanoylphorbol Acetate co-treated with Ionomycin] results in increased expression of CD69 protein] (PMID 30171972)
- [Tetradecanoylphorbol Acetate co-treated with Ionomycin] results in increased expression of CD69 protein (PMID 23134680, 30171972)
- [Methylnitronitrosoguanidine co-treated with Tetradecanoylphorbol Acetate] results in increased expression of CD9 mRNA (PMID 19840844)
- morusin inhibits the reaction [Tetradecanoylphorbol Acetate results in increased expression of CDH2 protein] (PMID 28108223)
- corosolic acid promotes the reaction [Tetradecanoylphorbol Acetate results in decreased expression of CDK1 mRNA] (PMID 32135139)
- PPARD protein affects the reaction [Tetradecanoylphorbol Acetate results in increased expression of CDK1 mRNA] (PMID 10866668)
- PPARD protein affects the reaction [Tetradecanoylphorbol Acetate results in increased expression of CDK4 mRNA] (PMID 10866668)
- Tetradecanoylphorbol Acetate inhibits the reaction [taiwanin C results in increased expression of CDKN1B protein] (PMID 26537528)
- [sodium arsenite co-treated with Tetradecanoylphorbol Acetate] results in increased expression of CDKN2A mRNA (PMID 16368122)
- [Methylcholanthrene co-treated with Tetradecanoylphorbol Acetate] results in decreased expression of CEBPA mRNA (PMID 23519560)
- Tetradecanoylphorbol Acetate promotes the reaction [Bucladesine results in increased expression of CEBPB protein] (PMID 19282384)
- [Tetradecanoylphorbol Acetate co-treated with [Cadmium Chloride results in increased abundance of Cadmium]] affects the expression of CFH mRNA (PMID 31904401)
- [Tetradecanoylphorbol Acetate co-treated with [Cadmium Chloride results in increased abundance of Cadmium]] affects the expression of CHAT mRNA (PMID 31904401)
- [Methylcholanthrene co-treated with Tetradecanoylphorbol Acetate] results in increased expression of CHRNB1 mRNA (PMID 23519560)
- 3-(4-methylphenylsulfonyl)-2-propenenitrile inhibits the reaction [Tetradecanoylphorbol Acetate results in increased activity of CHUK protein] (PMID 16474181)
- Auranofin inhibits the reaction [[Ionomycin co-treated with Tetradecanoylphorbol Acetate] results in increased activity of CHUK protein] (PMID 10820281)
- decursin inhibits the reaction [Tetradecanoylphorbol Acetate results in increased expression of CHUK protein] (PMID 31351099)
- [Ionomycin co-treated with Tetradecanoylphorbol Acetate] results in increased activity of CHUK protein (PMID 10820281)
- Resveratrol inhibits the reaction [Tetradecanoylphorbol Acetate results in increased activity of CHUK protein] (PMID 16474181)
- [Methylnitronitrosoguanidine co-treated with Tetradecanoylphorbol Acetate] results in increased expression of CLTA mRNA (PMID 19840844)
- [Tetradecanoylphorbol Acetate co-treated with [Cadmium Chloride results in increased abundance of Cadmium]] affects the expression of COL11A1 mRNA (PMID 31904401)
- [Methylnitronitrosoguanidine co-treated with Tetradecanoylphorbol Acetate] results in decreased expression of COL1A2 mRNA (PMID 19840844)
- [Tetradecanoylphorbol Acetate co-treated with [Cadmium Chloride results in increased abundance of Cadmium]] affects the expression of COL2A1 mRNA (PMID 31904401)
- [Methylnitronitrosoguanidine co-treated with Tetradecanoylphorbol Acetate] results in decreased expression of COL6A1 mRNA (PMID 19840844)
- [Methylnitronitrosoguanidine co-treated with Tetradecanoylphorbol Acetate] results in decreased expression of COL8A1 mRNA (PMID 19840844)
- [Methylnitronitrosoguanidine co-treated with Tetradecanoylphorbol Acetate] results in increased expression of COX6A1 mRNA (PMID 19840844)
- [Methylnitronitrosoguanidine co-treated with Tetradecanoylphorbol Acetate] results in increased expression of COX8A mRNA (PMID 19840844)
- bisindolylmaleimide I inhibits the reaction [Tetradecanoylphorbol Acetate promotes the reaction [CREB1 protein modified form binds to STAR promoter]] (PMID 19282384)
- CREB1 protein promotes the reaction [Tetradecanoylphorbol Acetate promotes the reaction [Bucladesine results in increased expression of STAR mRNA]] (PMID 19282384)
- CREB1 protein promotes the reaction [Tetradecanoylphorbol Acetate results in increased expression of STAR mRNA] (PMID 19282384)
- CREBBP protein promotes the reaction [CREB1 protein promotes the reaction [Tetradecanoylphorbol Acetate promotes the reaction [Bucladesine results in increased expression of STAR mRNA]]] (PMID 19282384)
- N-(2-(4-bromocinnamylamino)ethyl)-5-isoquinolinesulfonamide inhibits the reaction [Tetradecanoylphorbol Acetate promotes the reaction [CREB1 protein modified form binds to STAR promoter]] (PMID 19282384)
- PRKD1 protein promotes the reaction [Tetradecanoylphorbol Acetate promotes the reaction [CREB1 protein modified form binds to STAR promoter]] (PMID 21047949)
- PRKD1 protein promotes the reaction [Tetradecanoylphorbol Acetate results in increased phosphorylation of CREB1 protein] (PMID 21047949)
- Tetradecanoylphorbol Acetate inhibits the reaction [[Air Pollutants results in increased abundance of Particulate Matter] which results in decreased expression of CREB1 protein modified form] (PMID 35608139)
- Tetradecanoylphorbol Acetate promotes the reaction [Bucladesine promotes the reaction [CREB1 protein modified form binds to STAR promoter]] (PMID 19282384)
